Organism: Homo sapiens

Regulation collected from pathway and interaction resources:
MAP3K7 (Mitogen-activated protein kinase kinase kinase 7) acts on [this gene product] [PhosphoPoint, SPIKE; PMID 14743216, 17145710]
AR (Androgen receptor) regulates transcription of [this gene product] [HTRIdb; PMID 20610535]
FOXP3 (Forkhead box protein P3) regulates transcription of [this gene product] [HTRIdb; PMID 20554955]
Binding partners, no direction known: AIMP2 [HINT, HPRD, HuRI, IntAct, SPIKE; PMID 31576228, 9878398, 16189514, 21900206, 25416956, 32296183]; EEF1A1 [HPRD, SPIKE; PMID 7806521, 16189514]; PIK3R1 [DOMINO, SPIKE; PMID 17474147]

Intercellular roles and location: intracellular

Target: DARS1
Identifier: P14868
Protein name: Aspartate--tRNA ligase, cytoplasmic